Organism: Homo sapiens
Source: miRTarBase
Content: experimentally tested microRNA to target interactions; genes are those of the organism named

Repressed targets with strong evidence (7):
- WNK1 (WNK lysine deficient protein kinase 1): Luciferase reporter assay; PMID 26378023
- ANGPTL2 (angiopoietin like 2): Luciferase reporter assay (site UCUGCUGCUUUGUUUCUUCUAAGUAGGCA); PMID 26991540
- SHOX2 (SHOX homeobox 2): Luciferase reporter assay, Western blotting (site CGCUGUGCCAGACACAGUAGGCG); PMID 36917325
- SLITRK1 (SLIT and NTRK like family member 1): GFP reporter assay, In situ hybridization, Luciferase reporter assay (site CAUUAUUUGUGAUCGUAGGCAG); PMID 16224024
- FOXM1 (forkhead box M1): Flow, qRT-PCR, Western blot; PMID 24999187
- HIF1AN (hypoxia inducible factor 1 subunit alpha inhibitor): Luciferase reporter assay, qRT-PCR, Western blot; PMID 28061479
- HNF4A (hepatocyte nuclear factor 4 alpha): qRT-PCR, Western blot; PMID 27135744

Weak evidence from HITS-CLIP, PMID 19536157 (4):
- ABI2 (abl interactor 2)
- INCENP (inner centromere protein)
- PNKD (PNKD metallo-beta-lactamase domain containing)
- SNX8 (sorting nexin 8)

Weak evidence from HITS-CLIP, PMID 23824327 (6):
- SKAP2 (src kinase associated phosphoprotein 2)
- SLC23A3 (solute carrier family 23 member 3)
- SLC38A9 (solute carrier family 38 member 9)
- SP2 (Sp2 transcription factor)
- STARD5 (StAR related lipid transfer domain containing 5)
- TMEM231 (transmembrane protein 231)

Weak evidence from PAR-CLIP, PMID 20371350 (1):
TPM4

Weak evidence from PAR-CLIP, PMID 21572407 (3):
- DDIT4 (DNA damage inducible transcript 4)
- TVP23C (trans-golgi network vesicle protein 23 homolog C)
- ZNF367 (zinc finger protein 367)

Weak evidence from PAR-CLIP, PMID 22012620 (3):
DHX33, PRMT7, PRKAR1A

Weak evidence from PAR-CLIP, PMID 22100165 (2):
- CYP20A1 (cytochrome P450 family 20 subfamily A member 1)
- MUCL3 (mucin like 3)

Weak evidence from PAR-CLIP, PMID 23446348 (1):
ELOVL5

Weak evidence from PAR-CLIP, PMID 23592263 (3):
CLNS1A, RACGAP1, ZWINT

Weak evidence from PAR-CLIP, PMID 26701625 (6):
- LARP1 (La ribonucleoprotein 1, translational regulator)
- LINC01556 (long independently transcribed non-coding RNA 1556)
- NFIX (nuclear factor I X)
- PARVA (parvin alpha)
- RSPO1 (R-spondin 1)
- SLC7A5 (solute carrier family 7 member 5)

microRNA: hsa-miR-24-1-5p
